Glycerophospholipid Metabolism in Escherichia coli str. K-12 substr. MG1655 (part 1 of 2)
Subsystem of iML1515, a genome-scale metabolic model of Escherichia coli str. K-12 substr. MG1655. It holds 246 reactions and 24 genes.

- Sn-Glycero-3-phosphocholine + H2O → Choline + Glycerol 3-phosphate + H+ in the cytosol. Glycerophosphodiester phosphodiesterase (Glycerophosphocholine) (EC 3.1.4.46, 3.1.4.2), encoded by ugpQ [b3449].
- CDP-1,2-dioctadecanoylglycerol + Glycerol 3-phosphate → CMP + H+ + Phosphatidylglycerophosphate (dioctadecanoyl, n-C18:0) in the cytosol. Phosphatidylglycerol synthase (n-C18:0) (EC 2.7.8.5), encoded by pgsA [b1912].
- H2O + Phosphatidylglycerophosphate (dioctadecanoyl, n-C18:0) → Phosphatidylglycerol (dioctadecanoyl, n-C18:0) + Phosphate in the cytosol. Phosphatidylglycerol phosphate phosphatase (n-C18:0) (EC 3.1.3.27), encoded by pgpA [b0418] or pgpB [b1278].
- 2-Acyl-sn-glycero-3-phosphoglycerol (n-C18:0) + Phosphatidylglycerol (dioctadecanoyl, n-C18:0) → Acyl phosphatidylglycerol (n-C18:0) + Glycerophosphoglycerol in the cytosol. Lysophospholipase L2 (acyltransferase, 2-acyl-glycerophosphoglycerol, n-C18:0), encoded by pldB [b3825].
- Glycerophosphoglycerol + H2O → Glycerol 3-phosphate + Glycerol + H+ in the cytosol. Glycerophosphodiester phosphodiesterase (Glycerophosphoglycerol) (EC 3.1.4.46), encoded by ugpQ [b3449].
- Glycerol 3-phosphate + Cis-tetradec-7-enoyl-[acyl-carrier protein] (n-C14:1) → 1-tetradec-7-enoyl-sn-glycerol 3-phosphate + Acyl carrier protein in the cytosol. Glycerol-3-phosphate acyltransferase (C14:1) (EC 2.3.1.15), encoded by acpP [b1094] and plsB [b4041].
- 1-tetradec-7-enoyl-sn-glycerol 3-phosphate + Cis-tetradec-7-enoyl-[acyl-carrier protein] (n-C14:1) → Acyl carrier protein + 1,2-ditetradec-7-enoyl-sn-glycerol 3-phosphate in the cytosol. 1-tetradec-7-enoyl-sn-glycerol 3-phosphate O-acyltransferase (n-C14:1) (EC 2.3.1.51), encoded by plsC [b3018].
- CTP + H+ + 1,2-ditetradec-7-enoyl-sn-glycerol 3-phosphate → CDP-1,2-ditetradec-7-enoylglycerol + Diphosphate in the cytosol. CDP-diacylglycerol synthetase (n-C14:1) (EC 2.7.7.41), encoded by cdsA [b0175].
- CDP-1,2-ditetradec-7-enoylglycerol + H2O → CMP + 2 H+ + 1,2-ditetradec-7-enoyl-sn-glycerol 3-phosphate in the cytosol. CDP-Diacylglycerol pyrophostatase (n-C14:1) (EC 3.6.1.26), encoded by cdh [b3918].
- H2O + 1,2-ditetradec-7-enoyl-sn-glycerol 3-phosphate → 1,2-Diacyl-sn-glycerol (ditetradec-7-enoyl, n-C14:1) + Phosphate in the cytosol. Phosphatidate phosphatase (n-C14:1), encoded by pgpB [b1278].
- 1,2-Diacyl-sn-glycerol (ditetradec-7-enoyl, n-C14:1) + ATP → ADP + H+ + 1,2-ditetradec-7-enoyl-sn-glycerol 3-phosphate in the cytosol. Diacylglycerol kinase (n-C14:1), encoded by dgkA [b4042].
- CDP-1,2-ditetradec-7-enoylglycerol + Glycerol 3-phosphate → CMP + H+ + Phosphatidylglycerophosphate (ditetradec-7-enoyl, n-C14:1) in the cytosol. Phosphatidylglycerol synthase (n-C14:1), encoded by pgsA [b1912].
- H2O + Phosphatidylglycerophosphate (ditetradec-7-enoyl, n-C14:1) → Phosphatidylglycerol (ditetradec-7-enoyl, n-C14:1) + Phosphate in the cytosol. Phosphatidylglycerol phosphate phosphatase (n-C14:1), encoded by pgpA [b0418] or pgpB [b1278].
- 2-Acyl-sn-glycero-3-phosphoglycerol (n-C14:1) + Phosphatidylglycerol (ditetradec-7-enoyl, n-C14:1) → Acyl phosphatidylglycerol (n-C14:1) + Glycerophosphoglycerol in the cytosol. Lysophospholipase L2 (acyltransferase, 2-acyl-glycerophosphoglycerol, n-C14:1), encoded by pldB [b3825].
- 2-Acyl-sn-glycero-3-phosphoethanolamine (n-C14:1) + Phosphatidylglycerol (ditetradec-7-enoyl, n-C14:1) → Acyl phosphatidylglycerol (n-C14:1) + Sn-Glycero-3-phosphoethanolamine in the cytosol. Lysophospholipase L2 (acyltransferase, 2-acyl-glycerophosphoethanolamine, n-C14:1), encoded by pldB [b3825].
- Sn-Glycero-3-phosphoethanolamine + H2O → Ethanolamine + Glycerol 3-phosphate + H+ in the cytosol. Glycerophosphodiester phosphodiesterase (Glycerophosphoethanolamine) (EC 3.1.4.46, 3.1.4.2), encoded by ugpQ [b3449].
- Glycerol 3-phosphate + Cis-octadec-11-enoyl-[acyl-carrier protein] (n-C18:1) → 1-octadec-11-enoyl-sn-glycerol 3-phosphate + Acyl carrier protein in the cytosol. Glycerol-3-phosphate acyltransferase (C18:1) (EC 2.3.1.15), encoded by acpP [b1094] and plsB [b4041].
- 1-octadec-11-enoyl-sn-glycerol 3-phosphate + Cis-octadec-11-enoyl-[acyl-carrier protein] (n-C18:1) → Acyl carrier protein + 1,2-dioctadec-11-enoyl-sn-glycerol 3-phosphate in the cytosol. 1-octadec-7-enoyl-sn-glycerol 3-phosphate O-acyltransferase (n-C18:1) (EC 2.3.1.51), encoded by plsC [b3018].
- CTP + H+ + 1,2-dioctadec-11-enoyl-sn-glycerol 3-phosphate → CDP-1,2-dioctadec-11-enoylglycerol + Diphosphate in the cytosol. CDP-diacylglycerol synthetase (n-C18:1) (EC 2.7.7.41), encoded by cdsA [b0175].
- CDP-1,2-dioctadec-11-enoylglycerol + H2O → CMP + 2 H+ + 1,2-dioctadec-11-enoyl-sn-glycerol 3-phosphate in the cytosol. CDP-Diacylglycerol pyrophostatase (n-C18:1) (EC 3.6.1.26), encoded by cdh [b3918].
- H2O + 1,2-dioctadec-11-enoyl-sn-glycerol 3-phosphate → 1,2-Diacyl-sn-glycerol (dioctadec-11-enoyl, n-C18:1) + Phosphate in the cytosol. Phosphatidate phosphatase (n-C18:1), encoded by pgpB [b1278].
- 1,2-Diacyl-sn-glycerol (dioctadec-11-enoyl, n-C18:1) + ATP → ADP + H+ + 1,2-dioctadec-11-enoyl-sn-glycerol 3-phosphate in the cytosol. Diacylglycerol kinase (n-C18:1), encoded by dgkA [b4042].
- CDP-1,2-dioctadec-11-enoylglycerol + Glycerol 3-phosphate → CMP + H+ + Phosphatidylglycerophosphate (dioctadec-11-enoyl, n-C18:1) in the cytosol. Phosphatidylglycerol synthase (n-C18:1) (EC 2.7.8.5), encoded by pgsA [b1912].
- H2O + Phosphatidylglycerophosphate (dioctadec-11-enoyl, n-C18:1) → Phosphatidylglycerol (dioctadec-11-enoyl, n-C18:1) + Phosphate in the cytosol. Phosphatidylglycerol phosphate phosphatase (n-C18:1) (EC 3.1.3.27), encoded by pgpB [b1278] or pgpA [b0418].
- 2-Acyl-sn-glycero-3-phosphoglycerol (n-C18:1) + Phosphatidylglycerol (dioctadec-11-enoyl, n-C18:1) → Acyl phosphatidylglycerol (n-C18:1) + Glycerophosphoglycerol in the cytosol. Lysophospholipase L2 (acyltransferase, 2-acyl-glycerophosphoglycerol, n-C18:1), encoded by pldB [b3825].
- 2-Acyl-sn-glycero-3-phosphoethanolamine (n-C18:1) + Phosphatidylglycerol (dioctadec-11-enoyl, n-C18:1) → Acyl phosphatidylglycerol (n-C18:1) + Sn-Glycero-3-phosphoethanolamine in the cytosol. Lysophospholipase L2 (acyltransferase, 2-acyl-glycerophosphoethanolamine, n-C18:1), encoded by pldB [b3825].
- 2 S-Adenosyl-L-methionine + Phosphatidylglycerol (dioctadec-11-enoyl, n-C18:1) → 2 S-Adenosyl-L-homocysteine + Cyclopropane phosphatidylglycerol (dioctadec-11,12-cyclo-anoyl, n-C18:0 cyclo) + 2 H+ in the cytosol. Cyclopropane fatty acid synthase (Phosphatidylglycerol, n-C18:0) (EC 2.1.1.79), encoded by cfa [b1661].
- CDP-1,2-dioctadec-11-enoylglycerol + L-Serine → CMP + H+ + Phosphatidylserine (dioctadec-11-enoyl, n-C18:1) in the cytosol. Phosphatidylserine syntase (n-C18:1) (EC 2.7.8.8), encoded by pssA [b2585].
- H+ + Phosphatidylserine (dioctadec-11-enoyl, n-C18:1) → CO2 + Phosphatidylethanolamine (dioctadec-11-enoyl, n-C18:1) in the cytosol. Phosphatidylserine decarboxylase (n-C18:1) (EC 4.1.1.65), encoded by psd [b4160].
- 2 S-Adenosyl-L-methionine + Phosphatidylethanolamine (dioctadec-11-enoyl, n-C18:1) → 2 S-Adenosyl-L-homocysteine + Cyclopropane phosphatidylethanolamine (dioctadec-11,12-cyclo-anoyl, n-C18:0 cyclo) + 2 H+ in the cytosol. Cyclopropane fatty acid synthase (Phosphatidylethanolamine, n-C18:0) (EC 2.1.1.79), encoded by cfa [b1661].
- Glycerol 3-phosphate + Myristoyl-ACP (n-C14:0ACP) → 1-tetradecanoyl-sn-glycerol 3-phosphate + Acyl carrier protein in the cytosol. Glycerol-3-phosphate acyltransferase (C14:0) (EC 2.3.1.15), encoded by acpP [b1094] and plsB [b4041].
- 1-tetradecanoyl-sn-glycerol 3-phosphate + Myristoyl-ACP (n-C14:0ACP) → Acyl carrier protein + 1,2-ditetradecanoyl-sn-glycerol 3-phosphate in the cytosol. 1-tetradecanoyl-sn-glycerol 3-phosphate O-acyltransferase (n-C14:0) (EC 2.3.1.51), encoded by plsC [b3018].
- CTP + H+ + 1,2-ditetradecanoyl-sn-glycerol 3-phosphate → CDP-1,2-ditetradecanoylglycerol + Diphosphate in the cytosol. CDP-diacylglycerol synthetase (n-C14:0) (EC 2.7.7.41), encoded by cdsA [b0175].
- CDP-1,2-ditetradecanoylglycerol + L-Serine → CMP + H+ + Phosphatidylserine (ditetradecanoyl, n-C14:0) in the cytosol. Phosphatidylserine syntase (n-C14:0), encoded by pssA [b2585].
- H+ + Phosphatidylserine (ditetradecanoyl, n-C14:0) → CO2 + Phosphatidylethanolamine (ditetradecanoyl, n-C14:0) in the cytosol. Phosphatidylserine decarboxylase (n-C14:0), encoded by psd [b4160].
- CDP-1,2-ditetradecanoylglycerol + H2O → CMP + 2 H+ + 1,2-ditetradecanoyl-sn-glycerol 3-phosphate in the cytosol. CDP-Diacylglycerol pyrophostatase (n-C14:0) (EC 3.6.1.26), encoded by cdh [b3918].
- H2O + 1,2-ditetradecanoyl-sn-glycerol 3-phosphate → 1,2-Diacyl-sn-glycerol (ditetradecanoyl, n-C14:0) + Phosphate in the cytosol. Phosphatidate phosphatase (n-C14:0), encoded by pgpB [b1278].
- 1,2-Diacyl-sn-glycerol (ditetradecanoyl, n-C14:0) + ATP → ADP + H+ + 1,2-ditetradecanoyl-sn-glycerol 3-phosphate in the cytosol. Diacylglycerol kinase (n-C14:0), encoded by dgkA [b4042].
- CDP-1,2-ditetradecanoylglycerol + Glycerol 3-phosphate → CMP + H+ + Phosphatidylglycerophosphate (ditetradecanoyl, n-C14:0) in the cytosol. Phosphatidylglycerol synthase (n-C14:0), encoded by pgsA [b1912].
- H2O + Phosphatidylglycerophosphate (ditetradecanoyl, n-C14:0) → Phosphatidylglycerol (ditetradecanoyl, n-C14:0) + Phosphate in the cytosol. Phosphatidylglycerol phosphate phosphatase (n-C14:0), encoded by pgpA [b0418] or pgpB [b1278].
- 2-Acyl-sn-glycero-3-phosphoglycerol (n-C14:0) + Phosphatidylglycerol (ditetradecanoyl, n-C14:0) → Acyl phosphatidylglycerol (n-C14:0) + Glycerophosphoglycerol in the cytosol. Lysophospholipase L2 (acyltransferase, 2-acyl-glycerophosphoglycerol, n-C14:0), encoded by pldB [b3825].
- 2-Acyl-sn-glycero-3-phosphoethanolamine (n-C14:0) + Phosphatidylglycerol (ditetradecanoyl, n-C14:0) → Acyl phosphatidylglycerol (n-C14:0) + Sn-Glycero-3-phosphoethanolamine in the cytosol. Lysophospholipase L2 (acyltransferase, 2-acyl-glycerophosphoethanolamine, n-C14:0), encoded by pldB [b3825].
- Glycerol 3-phosphate + Palmitoyl-ACP (n-C16:0ACP) → 1-hexadecanoyl-sn-glycerol 3-phosphate + Acyl carrier protein in the cytosol. Glycerol-3-phosphate acyltransferase (C16:0) (EC 2.3.1.15), encoded by acpP [b1094] and plsB [b4041].
- 1-hexadecanoyl-sn-glycerol 3-phosphate + Palmitoyl-ACP (n-C16:0ACP) → Acyl carrier protein + 1,2-dihexadecanoyl-sn-glycerol 3-phosphate in the cytosol. 1-hexadecanoyl-sn-glycerol 3-phosphate O-acyltransferase (n-C16:0) (EC 2.3.1.51), encoded by plsC [b3018].
- CTP + H+ + 1,2-dihexadecanoyl-sn-glycerol 3-phosphate → CDP-1,2-dihexadecanoylglycerol + Diphosphate in the cytosol. CDP-diacylglycerol synthetase (n-C16:0) (EC 2.7.7.41), encoded by cdsA [b0175].
- CDP-1,2-dihexadecanoylglycerol + H2O → CMP + 2 H+ + 1,2-dihexadecanoyl-sn-glycerol 3-phosphate in the cytosol. CDP-Diacylglycerol pyrophostatase (n-C16:0) (EC 3.6.1.26), encoded by cdh [b3918].
- H2O + 1,2-dihexadecanoyl-sn-glycerol 3-phosphate → 1,2-Diacyl-sn-glycerol (dihexadecanoyl, n-C16:0) + Phosphate in the cytosol. Phosphatidate phosphatase (n-C16:0) (EC 3.1.3.4), encoded by pgpB [b1278].
- 1,2-Diacyl-sn-glycerol (dihexadecanoyl, n-C16:0) + ATP → ADP + H+ + 1,2-dihexadecanoyl-sn-glycerol 3-phosphate in the cytosol. Diacylglycerol kinase (n-C16:0) (EC 2.7.1.107), encoded by dgkA [b4042].
- CDP-1,2-dihexadecanoylglycerol + Glycerol 3-phosphate → CMP + H+ + Phosphatidylglycerophosphate (dihexadecanoyl, n-C16:0) in the cytosol. Phosphatidylglycerol synthase (n-C16:0) (EC 2.7.8.5), encoded by pgsA [b1912].
- H2O + Phosphatidylglycerophosphate (dihexadecanoyl, n-C16:0) → Phosphatidylglycerol (dihexadecanoyl, n-C16:0) + Phosphate in the cytosol. Phosphatidylglycerol phosphate phosphatase (n-C16:0) (EC 3.1.3.27), encoded by pgpA [b0418] or pgpB [b1278].
- 2-Acyl-sn-glycero-3-phosphoglycerol (n-C16:0) + Phosphatidylglycerol (dihexadecanoyl, n-C16:0) → Acyl phosphatidylglycerol (n-C16:0) + Glycerophosphoglycerol in the cytosol. Lysophospholipase L2 (acyltransferase, 2-acyl-glycerophosphoglycerol, n-C16:0), encoded by pldB [b3825].
- 2-Acyl-sn-glycero-3-phosphoethanolamine (n-C16:0) + Phosphatidylglycerol (dihexadecanoyl, n-C16:0) → Acyl phosphatidylglycerol (n-C16:0) + Sn-Glycero-3-phosphoethanolamine in the cytosol. Lysophospholipase L2 (acyltransferase, 2-acyl-glycerophosphoethanolamine, n-C16:0), encoded by pldB [b3825].
- CDP-1,2-dihexadecanoylglycerol + L-Serine → CMP + H+ + Phosphatidylserine (dihexadecanoyl, n-C16:0) in the cytosol. Phosphatidylserine syntase (n-C16:0) (EC 2.7.8.8), encoded by pssA [b2585].
- H+ + Phosphatidylserine (dihexadecanoyl, n-C16:0) → CO2 + Phosphatidylethanolamine (dihexadecanoyl, n-C16:0) in the cytosol. Phosphatidylserine decarboxylase (n-C16:0) (EC 4.1.1.65), encoded by psd [b4160].
- Glycerol 3-phosphate + Cis-hexadec-9-enoyl-[acyl-carrier protein] (n-C16:1) → 1-hexadec-9-enoyl-sn-glycerol 3-phosphate + Acyl carrier protein in the cytosol. Glycerol-3-phosphate acyltransferase (C16:1) (EC 2.3.1.15), encoded by acpP [b1094] and plsB [b4041].
- 1-hexadec-9-enoyl-sn-glycerol 3-phosphate + Cis-hexadec-9-enoyl-[acyl-carrier protein] (n-C16:1) → Acyl carrier protein + 1,2-dihexadec-9-enoyl-sn-glycerol 3-phosphate in the cytosol. 1-hexadec-7-enoyl-sn-glycerol 3-phosphate O-acyltransferase (n-C16:1) (EC 2.3.1.51), encoded by plsC [b3018].
- CTP + H+ + 1,2-dihexadec-9-enoyl-sn-glycerol 3-phosphate → CDP-1,2-dihexadec-9-enoylglycerol + Diphosphate in the cytosol. CDP-diacylglycerol synthetase (n-C16:1) (EC 2.7.7.41), encoded by cdsA [b0175].
- CDP-1,2-dihexadec-9-enoylglycerol + H2O → CMP + 2 H+ + 1,2-dihexadec-9-enoyl-sn-glycerol 3-phosphate in the cytosol. CDP-Diacylglycerol pyrophostatase (n-C16:1) (EC 3.6.1.26), encoded by cdh [b3918].
- H2O + 1,2-dihexadec-9-enoyl-sn-glycerol 3-phosphate → 1,2-Diacyl-sn-glycerol (dihexadec-9-enoyl, n-C16:1) + Phosphate in the cytosol. Phosphatidate phosphatase (n-C16:1), encoded by pgpB [b1278].
- 1,2-Diacyl-sn-glycerol (dihexadec-9-enoyl, n-C16:1) + ATP → ADP + H+ + 1,2-dihexadec-9-enoyl-sn-glycerol 3-phosphate in the cytosol. Diacylglycerol kinase (n-C16:1), encoded by dgkA [b4042].
- CDP-1,2-dihexadec-9-enoylglycerol + L-Serine → CMP + H+ + Phosphatidylserine (dihexadec-9-enoyl, n-C16:1) in the cytosol. Phosphatidylserine syntase (n-C16:1) (EC 2.7.8.8), encoded by pssA [b2585].
- H+ + Phosphatidylserine (dihexadec-9-enoyl, n-C16:1) → CO2 + Phosphatidylethanolamine (dihexadec-9enoyl, n-C16:1) in the cytosol. Phosphatidylserine decarboxylase (n-C16:1) (EC 4.1.1.65), encoded by psd [b4160].
- 2 S-Adenosyl-L-methionine + Phosphatidylethanolamine (dihexadec-9enoyl, n-C16:1) → 2 S-Adenosyl-L-homocysteine + Cyclopropane phosphatidylethanolamine (dihexadec-9,10-cyclo-anoyl, n-C16:0 cyclo) + 2 H+ in the cytosol. Cyclopropane fatty acid synthase (Phosphatidylethanolamine, n-C16:0) (EC 2.1.1.79), encoded by cfa [b1661].
- CDP-1,2-dihexadec-9-enoylglycerol + Glycerol 3-phosphate → CMP + H+ + Phosphatidylglycerophosphate (dihexadec-9-enoyl, n-C16:1) in the cytosol. Phosphatidylglycerol synthase (n-C16:1) (EC 2.7.8.5), encoded by pgsA [b1912].
- H2O + Phosphatidylglycerophosphate (dihexadec-9-enoyl, n-C16:1) → Phosphatidylglycerol (dihexadec-9-enoyl, n-C16:1) + Phosphate in the cytosol. Phosphatidylglycerol phosphate phosphatase (n-C16:1) (EC 3.1.3.27), encoded by pgpA [b0418] or pgpB [b1278].
- 2-Acyl-sn-glycero-3-phosphoglycerol (n-C16:1) + Phosphatidylglycerol (dihexadec-9-enoyl, n-C16:1) → Acyl phosphatidylglycerol (n-C16:1) + Glycerophosphoglycerol in the cytosol. Lysophospholipase L2 (acyltransferase, 2-acyl-glycerophosphoglycerol, n-C16:1), encoded by pldB [b3825].
- 2 S-Adenosyl-L-methionine + Phosphatidylglycerol (dihexadec-9-enoyl, n-C16:1) → 2 S-Adenosyl-L-homocysteine + Cyclopropane phosphatidylglycerol (dihexadec-9,10-cyclo-anoyl, n-C16:0 cyclo) + 2 H+ in the cytosol. Cyclopropane fatty acid synthase (Phosphatidylglycerol, n-C16:0) (EC 2.1.1.79), encoded by cfa [b1661].
- 2-Acyl-sn-glycero-3-phosphoethanolamine (n-C16:1) + Phosphatidylglycerol (dihexadec-9-enoyl, n-C16:1) → Acyl phosphatidylglycerol (n-C16:1) + Sn-Glycero-3-phosphoethanolamine in the cytosol. Lysophospholipase L2 (acyltransferase, 2-acyl-glycerophosphoethanolamine, n-C16:1), encoded by pldB [b3825].
- Glycerol 3-phosphate + Octadecanoyl-ACP (n-C18:0ACP) → 1-octadecanoyl-sn-glycerol 3-phosphate + Acyl carrier protein in the cytosol. Glycerol-3-phosphate acyltransferase (C18:0) (EC 2.3.1.15), encoded by acpP [b1094] and plsB [b4041].
- 1-octadecanoyl-sn-glycerol 3-phosphate + Octadecanoyl-ACP (n-C18:0ACP) → Acyl carrier protein + 1,2-dioctadecanoyl-sn-glycerol 3-phosphate in the cytosol. 1-octadecanoyl-sn-glycerol 3-phosphate O-acyltransferase (n-C18:0) (EC 2.3.1.51), encoded by plsC [b3018].
- CTP + H+ + 1,2-dioctadecanoyl-sn-glycerol 3-phosphate → CDP-1,2-dioctadecanoylglycerol + Diphosphate in the cytosol. CDP-diacylglycerol synthetase (n-C18:0) (EC 2.7.7.41), encoded by cdsA [b0175].
- CDP-1,2-dioctadecanoylglycerol + L-Serine → CMP + H+ + Phosphatidylserine (dioctadecanoyl, n-C18:0) in the cytosol. Phosphatidylserine syntase (n-C18:0) (EC 2.7.8.8), encoded by pssA [b2585].
- H+ + Phosphatidylserine (dioctadecanoyl, n-C18:0) → CO2 + Phosphatidylethanolamine (dioctadecanoyl, n-C18:0) in the cytosol. Phosphatidylserine decarboxylase (n-C18:0) (EC 4.1.1.65), encoded by psd [b4160].
- CDP-1,2-dioctadecanoylglycerol + H2O → CMP + 2 H+ + 1,2-dioctadecanoyl-sn-glycerol 3-phosphate in the cytosol. CDP-Diacylglycerol pyrophostatase (n-C18:0) (EC 3.6.1.26), encoded by cdh [b3918].
- H2O + 1,2-dioctadecanoyl-sn-glycerol 3-phosphate → 1,2-Diacyl-sn-glycerol (dioctadecanoyl, n-C18:0) + Phosphate in the cytosol. Phosphatidate phosphatase (n-C18:0), encoded by pgpB [b1278].
- 1,2-Diacyl-sn-glycerol (dioctadecanoyl, n-C18:0) + ATP → ADP + H+ + 1,2-dioctadecanoyl-sn-glycerol 3-phosphate in the cytosol. Diacylglycerol kinase (n-C18:0), encoded by dgkA [b4042].
- Dodecanoyl-ACP (n-C12:0ACP) + Glycerol 3-phosphate → 1-dodecanoyl-sn-glycerol 3-phosphate + Acyl carrier protein in the cytosol. Glycerol-3-phosphate acyltransferase (C12:0) (EC 2.3.1.15), encoded by acpP [b1094] and plsB [b4041].
- 1-dodecanoyl-sn-glycerol 3-phosphate + Dodecanoyl-ACP (n-C12:0ACP) → Acyl carrier protein + 1,2-didodecanoyl-sn-glycerol 3-phosphate in the cytosol. 1-tetradecanoyl-sn-glycerol 3-phosphate O-acyltransferase (n-C12:0) (EC 2.3.1.51), encoded by plsC [b3018].
- H2O + 1,2-didodecanoyl-sn-glycerol 3-phosphate → 1,2-Diacyl-sn-glycerol (didodecanoyl, n-C12:0) + Phosphate in the cytosol. Phosphatidate phosphatase (n-C12:0), encoded by pgpB [b1278].
- 1,2-Diacyl-sn-glycerol (didodecanoyl, n-C12:0) + ATP → ADP + H+ + 1,2-didodecanoyl-sn-glycerol 3-phosphate in the cytosol. Diacylglycerol kinase (n-C12:0), encoded by dgkA [b4042].
- CTP + H+ + 1,2-didodecanoyl-sn-glycerol 3-phosphate → CDP-1,2-didodecanoylglycerol + Diphosphate in the cytosol. CDP-diacylglycerol synthetase (n-C12:0) (EC 2.7.7.41), encoded by cdsA [b0175].
- CDP-1,2-didodecanoylglycerol + Glycerol 3-phosphate → CMP + H+ + Phosphatidylglycerophosphate (didodecanoyl, n-C12:0) in the cytosol. Phosphatidylglycerol synthase (n-C12:0) (EC 2.7.8.5), encoded by pgsA [b1912].
- H2O + Phosphatidylglycerophosphate (didodecanoyl, n-C12:0) → Phosphatidylglycerol (didodecanoyl, n-C12:0) + Phosphate in the cytosol. Phosphatidylglycerol phosphate phosphatase (n-C14:0) (EC 3.1.3.27), encoded by pgpA [b0418] or pgpB [b1278].
- 2-Acyl-sn-glycero-3-phosphoglycerol (n-C12:0) + Phosphatidylglycerol (didodecanoyl, n-C12:0) → Acyl phosphatidylglycerol (n-C12:0) + Glycerophosphoglycerol in the cytosol. Lysophospholipase L2 (acyltransferase, 2-acyl-glycerophosphoglycerol, n-C12:0), encoded by pldB [b3825].
- 2-Acyl-sn-glycero-3-phosphoethanolamine (n-C12:0) + Phosphatidylglycerol (didodecanoyl, n-C12:0) → Acyl phosphatidylglycerol (n-C12:0) + Sn-Glycero-3-phosphoethanolamine in the cytosol. Lysophospholipase L2 (acyltransferase, 2-acyl-glycerophosphoethanolamine, n-C12:0), encoded by pldB [b3825].
- CDP-1,2-didodecanoylglycerol + H2O → CMP + 2 H+ + 1,2-didodecanoyl-sn-glycerol 3-phosphate in the cytosol. CDP-Diacylglycerol pyrophostatase (n-C12:0) (EC 3.6.1.26), encoded by cdh [b3918].
- CDP-1,2-didodecanoylglycerol + L-Serine → CMP + H+ + Phosphatidylserine (didodecanoyl, n-C12:0) in the cytosol. Phosphatidylserine syntase (n-C12:0) (EC 2.7.8.8), encoded by pssA [b2585].
- H+ + Phosphatidylserine (didodecanoyl, n-C12:0) → CO2 + Phosphatidylethanolamine (didodecanoyl, n-C12:0) in the cytosol. Phosphatidylserine decarboxylase (n-C12:0) (EC 4.1.1.65), encoded by psd [b4160].
- Glycerol 3-phosphate + Tetradecanoyl-phosphate (n-C14:0) → 1-tetradecanoyl-sn-glycerol 3-phosphate + H+ + Phosphate in the cytosol. Acyl-phosphate:glycerol-3-phosphate acyltransferase (C14:0), encoded by plsY [b3059].
- Glycerol 3-phosphate + Tetradecanoyl-phosphate (n-C14:1) → 1-tetradec-7-enoyl-sn-glycerol 3-phosphate + H+ + Phosphate in the cytosol. Acyl-phosphate:glycerol-3-phosphate acyltransferase (C14:1), encoded by plsY [b3059].
- Glycerol 3-phosphate + Octadecanoyl-phosphate (n-C18:1) → 1-octadec-11-enoyl-sn-glycerol 3-phosphate + H+ + Phosphate in the cytosol. Acyl-phosphate:glycerol-3-phosphate acyltransferase (C18:1), encoded by plsY [b3059].
- Glycerol 3-phosphate + Hexadecanoyl-phosphate (n-C16:0) → 1-hexadecanoyl-sn-glycerol 3-phosphate + H+ + Phosphate in the cytosol. Acyl-phosphate:glycerol-3-phosphate acyltransferase (C16:0), encoded by plsY [b3059].
- Glycerol 3-phosphate + Hexadecanoyl-phosphate (n-C16:1) → 1-hexadec-9-enoyl-sn-glycerol 3-phosphate + H+ + Phosphate in the cytosol. Acyl-phosphate:glycerol-3-phosphate acyltransferase (C16:1), encoded by plsY [b3059].
- Glycerol 3-phosphate + Octadecanoyl-phosphate (n-C18:0) → 1-octadecanoyl-sn-glycerol 3-phosphate + H+ + Phosphate in the cytosol. Acyl-phosphate:glycerol-3-phosphate acyltransferase (C18:0), encoded by plsY [b3059].
- Dodecanoly-phosphate (n-C12:0) + Glycerol 3-phosphate → 1-dodecanoyl-sn-glycerol 3-phosphate + H+ + Phosphate in the cytosol. Acyl-phosphate:glycerol-3-phosphate acyltransferase (C12:0), encoded by plsY [b3059].
- CDP-1,2-ditetradec-7-enoylglycerol + L-Serine → CMP + H+ + Phosphatidylserine (ditetradec-7-enoyl, n-C14:1) in the cytosol. Phosphatidylserine syntase (n-C14:1), encoded by pssA [b2585].
- H+ + Phosphatidylserine (ditetradec-7-enoyl, n-C14:1) → CO2 + Phosphatidylethanolamine (ditetradec-7-enoyl, n-C14:1) in the cytosol. Phosphatidylserine decarboxylase (n-C14:1), encoded by psd [b4160].
- 2-Acyl-sn-glycero-3-phosphoethanolamine (n-C18:0) + Phosphatidylglycerol (dioctadecanoyl, n-C18:0) → Acyl phosphatidylglycerol (n-C18:0) + Sn-Glycero-3-phosphoethanolamine in the cytosol. Lysophospholipase L2 (acyltransferase, 2-acyl-glycerophosphoethanolamine, n-C18:0), encoded by pldB [b3825].
- Sn-Glycero-3-phospho-1-inositol + H2O → Glycerol 3-phosphate + H+ + Myo-Inositol in the cytosol. Glycerophosphodiester phosphodiesterase (Glycerophosphoinositol) (EC 3.1.4.44), encoded by ugpQ [b3449].
- Sn-Glycero-3-phosphocholine + H2O → Choline + Glycerol 3-phosphate + H+ in the periplasm. Glycerophosphodiester phosphodiesterase (Glycerophosphocholine) (EC 3.1.4.46, 3.1.4.2), encoded by glpQ [b2239].
- Sn-Glycero-3-phospho-1-inositol + H2O → Glycerol 3-phosphate + H+ + Myo-Inositol in the periplasm. Glycerophosphodiester phosphodiesterase (Glycerophosphoinositol) (EC 3.1.4.44), encoded by glpQ [b2239].
- Glycerophosphoserine + H2O → Glycerol 3-phosphate + H+ + L-Serine in the periplasm. Glycerophosphodiester phosphodiesterase (Glycerophosphoserine) (EC 3.1.4.46), encoded by glpQ [b2239].
- H2O + Phosphatidylethanolamine (ditetradecanoyl, n-C14:0) → 2-Acyl-sn-glycero-3-phosphoethanolamine (n-C14:0) + H+ + Tetradecanoate (n-C14:0) in the periplasm. Phospholipase A1 (phosphatidylethanolamine, n-C14:0) (periplasm), encoded by pldA [b3821].
- 2-Acyl-sn-glycero-3-phosphoethanolamine (n-C14:0) + H2O → Sn-Glycero-3-phosphoethanolamine + H+ + Tetradecanoate (n-C14:0) in the cytosol. Lysophospholipase L2 (2-acylglycerophosphoethanolamine, n-C14:0), encoded by pldB [b3825].
- 2-Acyl-sn-glycero-3-phosphoethanolamine (n-C14:0) + ATP + Tetradecanoate (n-C14:0) → AMP + Phosphatidylethanolamine (ditetradecanoyl, n-C14:0) + Diphosphate in the cytosol. 2-acyl-glycerophospho-ethanolamine acyltransferase (n-C14:0), encoded by aas [b2836].
- 2-Acyl-sn-glycero-3-phosphoglycerol (n-C14:0) + ATP + Tetradecanoate (n-C14:0) → AMP + Phosphatidylglycerol (ditetradecanoyl, n-C14:0) + Diphosphate in the cytosol. 2-acyl-glycerophospho-glycerol acyltransferase (n-C14:0), encoded by aas [b2836].
- H2O + Phosphatidylethanolamine (dihexadecanoyl, n-C16:0) → 2-Acyl-sn-glycero-3-phosphoethanolamine (n-C16:0) + H+ + Hexadecanoate (n-C16:0) in the periplasm. Phospholipase A1 (phosphatidylethanolamine, n-C16:0) (periplasm) (EC 3.1.1.32), encoded by pldA [b3821].
- H2O + Phosphatidylethanolamine (dihexadec-9enoyl, n-C16:1) → 2-Acyl-sn-glycero-3-phosphoethanolamine (n-C16:1) + H+ + Hexadecenoate (n-C16:1) in the periplasm. Phospholipase A1 (phosphatidylethanolamine, n-C16:1) (periplasm), encoded by pldA [b3821].
- 2-Acyl-sn-glycero-3-phosphoethanolamine (n-C18:0) + H2O → Sn-Glycero-3-phosphoethanolamine + H+ + Octadecanoate (n-C18:0) in the cytosol. Lysophospholipase L2 (2-acylglycerophosphoethanolamine, n-C18:0) (EC 3.1.1.5), encoded by pldB [b3825].
- 2-Acyl-sn-glycero-3-phosphoglycerol (n-C18:0) + ATP + Octadecanoate (n-C18:0) → AMP + Phosphatidylglycerol (dioctadecanoyl, n-C18:0) + Diphosphate in the cytosol. 2-acyl-glycerophospho-glycerol acyltransferase (n-C18:0), encoded by aas [b2836].
- 2-Acyl-sn-glycero-3-phosphoethanolamine (n-C18:0) + ATP + Octadecanoate (n-C18:0) → AMP + Phosphatidylethanolamine (dioctadecanoyl, n-C18:0) + Diphosphate in the cytosol. 2-acyl-glycerophospho-ethanolamine acyltransferase (n-C18:0) (EC 2.3.1.40), encoded by aas [b2836].
- 2-Acyl-sn-glycero-3-phosphoglycerol (n-C16:1) + H2O → Glycerophosphoglycerol + H+ + Hexadecenoate (n-C16:1) in the cytosol. Lysophospholipase L2 (2-acylglycerophosphoglycerol, n-C16:1), encoded by pldB [b3825].
- 2-Acyl-sn-glycero-3-phosphoethanolamine (n-C16:1) + ATP + Hexadecenoate (n-C16:1) → AMP + Phosphatidylethanolamine (dihexadec-9enoyl, n-C16:1) + Diphosphate in the cytosol. 2-acyl-glycerophospho-ethanolamine acyltransferase (n-C16:1), encoded by aas [b2836].
- 2-Acyl-sn-glycero-3-phosphoglycerol (n-C16:1) + ATP + Hexadecenoate (n-C16:1) → AMP + Phosphatidylglycerol (dihexadec-9-enoyl, n-C16:1) + Diphosphate in the cytosol. 2-acyl-glycerophospho-glycerol acyltransferase (n-C16:1), encoded by aas [b2836].
- 2-Acyl-sn-glycero-3-phosphoglycerol (n-C18:1) + H2O → Glycerophosphoglycerol + H+ + Octadecenoate (n-C18:1) in the cytosol. Lysophospholipase L2 (2-acylglycerophosphoglycerol, n-C18:1), encoded by pldB [b3825].
- 2-Acyl-sn-glycero-3-phosphoglycerol (n-C18:1) + ATP + Octadecenoate (n-C18:1) → AMP + Phosphatidylglycerol (dioctadec-11-enoyl, n-C18:1) + Diphosphate in the cytosol. 2-acyl-glycerophospho-glycerol acyltransferase (n-C18:1), encoded by aas [b2836].
- 2-Acyl-sn-glycero-3-phosphoethanolamine (n-C18:1) + ATP + Octadecenoate (n-C18:1) → AMP + Phosphatidylethanolamine (dioctadec-11-enoyl, n-C18:1) + Diphosphate in the cytosol. 2-acyl-glycerophospho-ethanolamine acyltransferase (n-C18:1), encoded by aas [b2836].
- 2-Acyl-sn-glycero-3-phosphoethanolamine (n-C14:1) + H2O → Sn-Glycero-3-phosphoethanolamine + H+ + Tetradecenoate (n-C14:1) in the cytosol. Lysophospholipase L2 (2-acylglycerophosphoethanolamine, n-C14:1), encoded by pldB [b3825].
- 2-Acyl-sn-glycero-3-phosphoethanolamine (n-C14:1) + ATP + Tetradecenoate (n-C14:1) → AMP + Phosphatidylethanolamine (ditetradec-7-enoyl, n-C14:1) + Diphosphate in the cytosol. 2-acyl-glycerophospho-ethanolamine acyltransferase (n-C14:1), encoded by aas [b2836].
- 2-Acyl-sn-glycero-3-phosphoglycerol (n-C14:1) + ATP + Tetradecenoate (n-C14:1) → AMP + Phosphatidylglycerol (ditetradec-7-enoyl, n-C14:1) + Diphosphate in the cytosol. 2-acyl-glycerophospho-glycerol acyltransferase (n-C14:1), encoded by aas [b2836].
- 2-Acyl-sn-glycero-3-phosphoethanolamine (n-C16:1) + H2O → Sn-Glycero-3-phosphoethanolamine + H+ + Hexadecenoate (n-C16:1) in the cytosol. Lysophospholipase L2 (2-acylglycerophosphoethanolamine, n-C16:1), encoded by pldB [b3825].
- 2-Acyl-sn-glycero-3-phosphoethanolamine (n-C18:1) + H2O → Sn-Glycero-3-phosphoethanolamine + H+ + Octadecenoate (n-C18:1) in the cytosol. Lysophospholipase L2 (2-acylglycerophosphoethanolamine, n-C18:1), encoded by pldB [b3825].